umbelliferone biosynthesis (MetaCyc pathway; reactions matched in BKMS-react)

- trans-4-coumaroyl-CoA 2-hydroxylase (EC 1.14.11.62): trans-4-coumaroyl-CoA + 2-oxoglutarate + O2 = 2,4-dihydroxycinnamoyl-CoA + succinate + CO2
   note: natural substrates
   ids: MetaCyc RXN-12963; BRENDA BR52905
- 4-coumarate-CoA ligase (EC 6.2.1.12) [Arabidopsis thaliana 4CL1, 4CL2, 4CL3, 4CL4, 4CLL1, 4CLL2, 4CLL3, 4CLL6, 4CLL8]; medium-chain acyl-CoA ligase (EC 6.2.1.2) [Homo sapiens ACSM2A, ACSM2B, ACSF2, ACSL3, ACSL6, ACSM1, ACSM3, ACSM4, ACSM5, ACSM6; Mus musculus Acsf2, Acsl3, Acsl6, Acsm1, Acsm2, Acsm3, Acsm4, Acsm5; Arabidopsis thaliana AAE11, AAE7]; phenylacetate-CoA ligase (EC 6.2.1.30) [Escherichia coli K-12 paaK]: ATP + 4-coumarate + CoA = AMP + diphosphate + 4-coumaroyl-CoA
   note: natural substrates
   ids: KEGG R01616; MetaCyc 4-COUMARATE--COA-LIGASE-RXN; SABIO-RK 1761; BRENDA BR63
-  (EC SPONTANEOUS): 2,4-Dihydroxycinnamoyl-CoA <=> Umbelliferone + CoA
   note: This conversion involves a trans-cis isomerization followed by a subsequent lactonization that closes the side chain. It appears to be a spontaneous reaction.; natural substrates
   ids: MetaCyc RXN-12965
Gene names in square brackets are Swiss-Prot proteins with that EC number.